Reaction: L-leucine + CO2 + benzyl alcohol = H(+) + N-benzyloxycarbonyl-L-leucine + H2O
Mass and charge balanced.

The same reaction in each source database:
- KEGG: N(alpha)-Benzyloxycarbonyl-L-leucine + H2O <=> Benzyl alcohol + CO2 + L-Leucine
- MetaCyc: H2O + N(alpha)-benzyloxycarbonyl-L-leucine + H+ = L-leucine + CO2 + benzyl alcohol
- Rhea: N-benzyloxycarbonyl-L-leucine + H2O + H(+) = benzyl alcohol + L-leucine + CO2
- ModelSEED: H2O + H+ + N(alpha)-Benzyloxycarbonyl-L-leucine = CO2 + L-Leucine + Phenylcarbinol

Names: N(alpha)-benzyloxycarbonyl-L-leucine urethanehydrolase; N(alpha)-Benzyloxycarbonyl-L-leucine urethanehydrolase; Nalpha-benzyloxycarbonyl amino acid urethane hydrolase IV; Nalpha-benzyloxycarbonyl-L-leucine urethanehydrolase; Nalpha-benzyloxycarbonylleucine hydrolase; R02552; alpha-N-benzyloxycarbonyl-L-leucine urethanehydrolase; benzyloxycarbonylleucine hydrolase; N(alpha)-benzyloxycarbonylleucine hydrolase
EC numbers: 3.5.1.64 (N(alpha)-benzyloxycarbonylleucine hydrolase)
Source identifiers: KEGG R02552, MetaCyc 3.5.1.64-RXN, Rhea 18901, ModelSEED rxn01854
MetaNetX MNXR107574
